EC 3.1.3.91: 7-methylguanosine nucleotidase

Reaction catalysed:
- N(7)-methyl-GMP + H2O = N(7)-methylguanosine + phosphate
- CMP + H2O = cytidine + phosphate
Other names: N(7)-methylguanylate 5'-phosphatase
Comments:
- The enzyme also has low activity with N(7)-methyl-GDP, producing N(7)-methyl-GMP.
- Does not accept AMP or GMP, and has low activity with UMP.
Class: Hydrolases (EC 3.-.-.-) > Acting on ester bonds (EC 3.1.-.-) > Phosphoric monoester hydrolases (EC 3.1.3.-)
Rhea reactions: CMP + H2O = cytidine + phosphate (RHEA:29367); N(7)-methyl-GMP + H2O = N(7)-methylguanosine + phosphate (RHEA:37107)
Cofactors recorded on its proteins: Zn(2+) (7), Mg(2+) (1)

Swiss-Prot proteins (17 in 9 organisms):
- Bos taurus (Bovine): NT5E (Q05927)
- Drosophila melanogaster (Fruit fly): cN-IIIB (Q9W197)
- Gallus gallus (Chicken): NT5C3A (Q5ZID6), NT5C3B (Q5ZKF6)
- Homo sapiens (Human): NT5C3A (Q9H0P0), NT5C3B (Q969T7), NT5E (P21589)
- Mus musculus (Mouse): Nt5c3a (Q9D020), Nt5c3b (Q3UFY7), Nt5e (Q61503)
- Rattus norvegicus (Rat): Nt5c3b (Q6AYP7), Nt5e (P21588)
- Saccharomyces cerevisiae (strain ATCC 204508 / S288c) (Baker's yeast): SMN1 (P38887)
- Schizosaccharomyces pombe (strain 972 / ATCC 24843) (Fission yeast): efn1 (Q9HDU9), efn2 (Q9US39)
- Xenopus laevis (African clawed frog): Nt5c3b-a (Q7ZWS2), Nt5c3b-b (Q2TAG6)
